Subunit: PCNA
Organism: Homo sapiens

Complexes listed under this subunit:
- PCNA x3, DTL x3 [PDB; PDB:6qc0]
- PCNA x6, CDT1 x6 [PDB; PDB:6qcg]
- PCNA x3, FBH1 x3 [PDB; PDB:8f5q]
- PCNA x3, POLD3 x3 [PDB; PDB:1u76]
- PCNA x3, TRAIP x2 [PDB; PDB:4ztd]
- PCNA x3, SPRTN x3 [PDB; PDB:5iy4]
- PCNA x4, UHRF2 x2 [PDB; PDB:5yco]
- PCNA x3, POLD4 x3 [PDB; PDB:6hvo]
- PCNA x3, DNMT1 x3 [PDB; PDB:6k3a]
- PCNA x6, Q0MQR4 x6 [PDB; PDB:5mav]
- PCNA x3, LIG1, FEN1 [PDB; PDB:7qo1]
- PCNA x3, ERCC6L2 x3 [PDB; PDB:8cob]
- PCNA x6, RNASEH2B x6 [PDB; PDB:3p87]
- PCNA x3, POLK [PDB; PDB:7nv0, PDB:7nv1]
- PCNA x3, LIG1 [KEGG-MEDICUS, PDB; PDB:7qnz, PDB:8b8t]
- PCNA x3, ZRANB3 x3 [PDB; PDB:5mlo, PDB:5mlw, PDB:5yd8]
- PCNA x3, POLD1, FEN1, POLD2, POLD3, POLD4 [PDB; PDB:6tnz]
- RNASEH2A, PCNA x3, FEN1, RNASEH2B, RNASEH2C [PDB; PDB:8yjz]
- ING1-PCNA complex: PCNA, ING1 [CORUM, Compleat; PMID 11682605]
- PCNA-MLH1-PMS1 complex: PCNA, MLH1, PMS1 [CORUM, Compleat; PMID 16303135]
- EXO1-MLH1-PCNA complex: PCNA, MLH1, EXO1 [CORUM, Compleat; PMID 14676842]
- KIN17-PCNA-RPA70 complex: KIN, PCNA, RPA1 [CORUM, Compleat; PMID 15831485]
- ING1-p300-PCNA complex: PCNA, EP300, ING1 [CORUM, Compleat; PMID 12015309]
- PCNA-DNA ligase complex: PCNA, LIG1, POLD2, POLD3 [Compleat; PMID 10219083]
- PCNA-KU antigen complex: PCNA, XRCC6, XRCC5 [CORUM, Compleat; PMID 11239001]
- DNMT1-EHMT2-PCNA complex: PCNA, DNMT1, EHMT2 [CORUM, Compleat; PMID 17085482]
- PCNA x3, FAN1 [PDB; PDB:9cg4, PDB:9chm, PDB:9cl7, PDB:9cma, PDB:9eoa, PDB:9gy0]
- PCNA-RFC2-5 complex: PCNA, RFC4, RFC2, RFC5, RFC3 [CORUM, Compleat; PMID 12171929]
- PCNA complex: TOP1, CDK4, PCNA, RPA1, CDKN1A, CDK5, DHX9 [Compleat; PMID 11254741]
- PCNA x3, RFC4, RFC2, RFC5, RFC3, ATAD5 [PDB; PDB:8uii, PDB:8ui8, PDB:8ui7, PDB:8ui9]
- DDX11-Ctf18-RFC complex: WDHD1, PCNA, ESCO1, CHTF18, DDX11, DSCC1 [CORUM; PMID 18499658]
- Cell cycle kinase complex CDK2: PCNA, CCND1, CDK2, CDKN1A [CORUM, Compleat; PMID 7903056]
- Cell cycle kinase complex CDK4: CDK4, PCNA, CCND1, CDKN1A [CORUM, Compleat; PMID 7903056]
- CDC2-PCNA-CCNB1-GADD45A complex: CDK1, PCNA, CCNB1, GADD45A [CORUM, Compleat; PMID 12124778]
- CDC2-PCNA-CCNB1-GADD45B complex: GADD45B, CDK1, PCNA, CCNB1 [CORUM, Compleat; PMID 12124778]
- CDC2-PCNA-CCNB1-GADD45G complex: GADD45G, CDK1, PCNA, CCNB1 [CORUM, Compleat; PMID 12124778]
- PCNA-MSH2-MSH6 complex: PCNA, MSH2, MSH6 [CORUM, Compleat; PMID 16204460, 16303135, 11005803]
- Cell cycle kinase complex CDK5: PCNA, CCND1, CCND3, CDKN1A, CDK5 [CORUM, Compleat; PMID 7903056]
- PCNA x3, POLE [PDB; PDB:9b8t, PDB:9ne8, PDB:9b8s, PDB:9f6f, PDB:9nea, PDB:9ne7, PDB:9ne9, PDB:9ne6]
- PCNA-MutS-alpha-MutL-alpha-DNA complex: PCNA, MLH1, MSH2, MSH6, PMS2 [CORUM, Compleat; PMID 16204460]
- Cell cycle kinase complex CDC2: CCNB2, CDK1, PCNA, CCNB1, CCND1, CDKN1A [CORUM, Compleat; PMID 7903056]
- MSH2-MLH1-PMS2-PCNA DNA-repair initiation complex: PCNA, MLH1, MSH2, PMS2 [CORUM, Compleat; PMID 9469823]
- PCNA-PAF complex: PCNA x3, PCLAF x2 [CORUM, Compleat, PDB, hu.MAP; PMID 16288740; PDB:6gws, PDB:4d2g, PDB:6eht]
- PCNA x3, FEN1 x3 [KEGG-MEDICUS, PDB; PDB:8yjs, PDB:5e0v, PDB:1ul1, PDB:8yju, PDB:8yjv, PDB:8yjl, PDB:8yjq, PDB:1u7b]
- DNA synthesome core complex: POLA1, PCNA, POLD1, RFC1, POLD2, PRIM1, PRIM2, POLA2, POLD3, POLD4 [CORUM, Compleat; PMID 9563011]
- PCNA-p21 complex: PCNA x3, CDKN1A x3 [CORUM, Compleat, PDB; PMID 8861913; PDB:7kq1, PDB:5e0u, PDB:4rjf, PDB:1axc, PDB:6cbi, PDB:7kq0]
- DNA synthesome: POLA1, TOP1, TOP2A, PCNA, RPA2, RPA1, POLD1, RPA3, RFC4, RFC2, RFC1, RFC5, RFC3, PRIM1, PRIM2 [Compleat; PMID 9660172, 9279361]
- DNA synthesome complex: POLA1, TOP1, TOP2A, PCNA, LIG1, POLD1, POLD2, PRIM1, PRIM2, TOP2B, POLA2, POLD3, TOP1MT, POLD4 [Compleat; PMID 8126085]
- DNA synthesome complex (13 subunits): POLA1, TOP1, TOP2A, PCNA, RPA1, POLD1, RFC1, POLD2, PRIM1, PRIM2, POLA2, POLD3, POLD4 [CORUM; PMID 9279361]
- DNA replication factor C complex: PCNA x3, RFC4, RFC2, RFC1, RFC5, RFC3 [Compleat, KEGG-MEDICUS, PDB, hu.MAP; PMID 7774928, 2565339, 9488738; PDB:6vvo]
- cyclin-dependent protein kinase holoenzyme complex: CDK4, PCNA, CCND1, CCNE1, CDK2, CCND2, CCND3, CDKN1A, CDK6 [Compleat; PMID 8692841, 8114739, 17420273]
- DNA synthesome complex (13 subunits): POLA1, TOP1, TOP2A, PCNA, RPA1, POLD1, RFC1, POLD2, PRIM1, PRIM2, TOP2B, POLA2, POLD3, POLD4 [Compleat; PMID 9279361]
- PCNA-DNA polymerase delta complex: PCNA x3, POLD1, POLD2, POLD3, POLD4 [CORUM, Compleat, KEGG-MEDICUS, PDB; PMID 11328591; PDB:6s1n, PDB:6s1m, PDB:6tny, PDB:6s1o]
- DNA synthesome complex (15 subunits): POLA1, PCNA, LIG1, POLD1, RFC1, POLD2, PRIM1, PRIM2, POLE2, POLE, POLA2, POLD3, POLD4, POLE4, POLE3 [CORUM, Compleat; PMID 9563011]
- DNA synthesome complex (17 subunits): POLA1, TOP1, TOP2A, PCNA, RPA1, POLD1, RFC1, POLD2, PRIM1, PRIM2, POLE2, POLE, POLA2, POLD3, POLD4, POLE4, POLE3 [CORUM; PMID 9114436, 11968016]
- DNA synthesome complex (17 subunits): POLA1, TOP1, TOP2A, PCNA, RPA1, POLD1, RFC1, POLD2, PRIM1, PRIM2, POLE2, TOP2B, POLE, POLA2, POLD3, POLD4, POLE4, POLE3 [Compleat; PMID 11968016]
- PCNA homotrimer complex: PCNA x3 [CORUM, ComplexPortal, PDB; PMID 7522248, 14755292, 15210332, 26688547; PDB:1w60, PDB:2zvm, PDB:5mom, PDB:8gl9, PDB:6fcn, PDB:3vkx, PDB:6gis, PDB:2zvk]
- PCNA-CHL12-RFC2-5 complex: PCNA x3, RFC4, RFC2, RFC5, RFC3, CHTF18 [CORUM, Compleat, PDB; PMID 12171929; PDB:8umu, PDB:8umw, PDB:9iin, PDB:8umy, PDB:8umv, PDB:8zwo, PDB:8umt, PDB:8un0]